TGFB3: innate immunity interactions
Curated in InnateDB. Organism: Homo sapiens.

- Complex of 3 interactors (physical association). surface plasmon resonance, PMID 18243111; x-ray crystallography, PMID 18243111
- TGFB3 interacts with ELAVL1 (physical association; TGFB3 rna). anti bait coimmunoprecipitation, epithelial cell, cervical cancer cell line, PMID 19322201
- TGFB3 interacts with TGFBR2 (physical association). surface plasmon resonance, PMID 18243111; nuclear magnetic resonance, PMID 15017149; affinity chromatography technology, PMID 11157754; affinity chromatography technology, PMID 9872992